# SERK4, somatic embryogenesis receptor kinase 4 (Arabidopsis thaliana)

Lipid-related gene in the LIPID MAPS Proteome Database (LMP011294). Gene ID 815862. UniProt Q9SKG5.

Synonyms: AT2G13780; ATSERK4; BAK1-LIKE 1; BAK7; BKK1; BRI1- ASSOCIATED KINASE 7; F13J11.14; F13J11_14; SERK4; somatic embryogenesis receptor-like kinase 4; SOMATIC EMBRYOGENESIS RECEPTOR-LIKE KINASE 4
EC Number: 2.7.10.1
KEGG pathways: Plant-pathogen interaction
GO function: ATP binding (IEA); receptor serine/threonine kinase binding (IPI); transmembrane receptor protein serine/threonine kinase activity (ISS); transmembrane receptor protein tyrosine kinase activity (IEA)
GO process: brassinosteroid mediated signaling pathway (IGI); cell death (IGI); leaf senescence (IGI); negative regulation of cell death (IMP); protein phosphorylation (ISS); regulation of seedling development (IMP); response to chitin (IEP); transmembrane receptor protein serine/threonine kinase signaling pathway (ISS)
GO component: integral component of membrane (IEA); plasma membrane (IDA)
Domains: Concanavalin A-like lectin/glucanase domain; Leucine-rich repeat; Leucine-rich repeat-containing N-terminal, type 2; Protein kinase domain; Protein kinase, ATP binding site; Protein kinase-like domain; Serine/threonine-protein kinase, active site